Nivimedone sodium (USAN)
KEGG drug D05195

Properties:
- Formula: C11H8NO4. Na. H2O
- Exact mass: 259.0457
- Mol weight: 259.19

Efficacy:
- Antiallergic

Cross-references:
- CAS: 62077-09-2
- PubChem: 47206914
